# Zinc
Organism: Homo sapiens
Source: UniProt keyword, keyword

Members (2481):
- 113, 2, AARS1, AARS2, AARSD1, ABLIM1, ABLIM2, ABLIM3, ACAP1, ACAP2, ACAP3, ACE, ACE2, ACER1, ACER2, ACER3, ACMSD, ACP7, ACY1, ACY3, ADA, ADA2, ADAM10, ADAM12, ADAM15, ADAM17, ADAM19, ADAM20, ADAM21, ADAM28, ADAM30, ADAM33, ADAM8, ADAM9, ADAMDEC1, ADAMTS1, ADAMTS10, ADAMTS12, ADAMTS13, ADAMTS14, ADAMTS15, ADAMTS16, ADAMTS17, ADAMTS18, ADAMTS19, ADAMTS2, ADAMTS20, ADAMTS3, ADAMTS4, ADAMTS5
- ADAMTS6, ADAMTS7, ADAMTS8, ADAMTS9, ADAP1, ADAP2, ADAR, ADARB1, ADARB2, ADAT1, ADAT2, ADAT3, ADH1A, ADH1B, ADH1C, ADH4, ADH5, ADH6, ADH7, ADIPOR1, ADIPOR2, ADNP, ADNP2, ADPRM, AEBP2, AFG3L2, AGAP1, AGAP11, AGAP2, AGAP3, AGAP4, AGAP5, AGAP6, AGAP7P, AGAP9, AGBL1, AGBL2, AGBL3, AGBL4, AGBL5, AGFG1, AGFG2, AGTPBP1, AICDA, AIRE, AJUBA, AKAP13, AKAP8, AKAP8L, ALAD
- ALB, ALKBH8, ALPG, ALPI, ALPL, ALPP, AMDHD1, AMFR, AMPD1, AMPD2, AMPD3, AMZ1, AMZ2, ANAPC11, ANKFY1, ANKIB1, ANKMY1, ANKMY2, ANKZF1, ANPEP, AOPEP, APEX2, APIP, APLF, APLP1, APOBEC1, APOBEC2, APOBEC3A, APOBEC3B, APOBEC3C, APOBEC3D, APOBEC3F, APOBEC3G, APOBEC3H, APOBEC4, APP, APTX, AR, ARAF, ARAP1, ARAP2, ARAP3, ARFGAP1, ARFGAP2, ARFGAP3, ARHGAP29, ARHGAP45, ARHGEF18, ARHGEF2, ARHGEF28
- ARID2, ARIH1, ARIH2, ARK2C, ASAH2, ASAP1, ASAP2, ASAP3, ASH1L, ASH2L, ASPA, ASTL, ASXL1, ASXL2, ASXL3, ATF2, ATF7, ATMIN, ATRX, ATXN7L3, BAK1, BARD1, BAZ1A, BAZ1B, BAZ2A, BAZ2B, BBOX1, BCL11A, BCL11B, BCL6, BCL6B, BEX1, BEX2, BEX3, BEX4, BEX5, BFAR, BHMT, BHMT2, BIRC2, BIRC3, BIRC5, BIRC6, BIRC7, BIRC8, BLM, BLVRA, BMI1, BMP1, BMX
- BNC1, BNC2, BPTF, BRAF, BRAP, BRCA1, BRCC3, BRD1, BRF1, BRF2, BRPF1, BRPF3, BSN, BSPRY, BTK, C11orf54, CA1, CA12, CA13, CA14, CA2, CA3, CA4, CA5A, CA5B, CA6, CA7, CA8, CA9, CACNA1H, CAD, CALCOCO1, CALCOCO2, CALR, CALR3, CAPN15, CARD9, CARS1, CARS2, CASZ1, CBFA2T2, CBFA2T3, CBL, CBLB, CBLC, CBLL1, CBLL2, CCNB1IP1, CCS, CDA
- CDADC1, CDC42BPA, CDC42BPB, CDC42BPG, CDIP1, CDKN1A, CENPV, CENPVL1, CENPVL2, CENPVL3, CGAS, CGRRF1, CHAMP1, CHD3, CHD4, CHD5, CHFR, CHN1, CHN2, CHORDC1, CHURC1, CIAO2A, CIROP, CIT, CIZ1, CLCA1, CLCA2, CLCA4, CLIP1, CLPX, CNBP, CNDP1, CNOT4, COL18A1, COL25A1-DT, COL9A1, COP1, COPS5, COX5B, CPA1, CPA2, CPA3, CPA4, CPA5, CPA6, CPB1, CPB2, CPD, CPE, CPEB1
- CPEB4, CPM, CPN1, CPO, CPQ, CPSF3, CPSF4, CPSF4L, CPXM1, CPZ, CRBN, CREB5, CREBBP, CRIP1, CRIP2, CRIP3, CRYAA, CRYAB, CSH1, CSH2, CSHL1, CSNK2B, CSRP1, CSRP2, CSRP3, CTCF, CTCFL, CUL9, CXXC1, CXXC4, CXXC5, CYLD, CZIB, D2HGDH, DBF4, DBF4B, DBR1, DCAF15, DCD, DCLRE1A, DCST1, DCT, DCTD, DDAH1, DDX41, DDX59, DEAF1, DEF8, DGKA, DGKB
- DGKD, DGKE, DGKG, DGKH, DGKK, DGKQ, DGKZ, DHH, DHX57, DHX58, DIDO1, DMD, DMRT1, DMRT2, DMRT3, DMRTA1, DMRTA2, DMRTB1, DMRTC2, DNAJA1, DNAJA2, DNAJA3, DNAJA4, DNAJC21, DNAJC24, DNLZ, DNMT1, DNMT3A, DNMT3B, DNMT3L, DNPEP, DPEP1, DPEP2, DPF1, DPF2, DPF3, DPH3P1, DPP3, DPYS, DRP2, DTNA, DTNB, DTX1, DTX2, DTX3, DTX3L, DTX4, DUS3L, DUSP12, DYTN
- DZANK1, DZIP1, DZIP1L, DZIP3, E4F1, EBF1, EBF2, EBF3, EBF4, ECE1, ECE2, ECEL1, EEA1, EEF1AKMT4-ECE2, EGLN1, EGR1, EGR2, EGR3, EGR4, EHMT1, EHMT2, EIF2S2, ELAC1, ELAC2, ELOF1, ENPEP, ENPP1, ENPP2, ENPP3, ENPP4, ENPP5, ENPP6, ENPP7, EP300, EPRS1, ERAP1, ERAP2, ERI2, ERMP1, ERVK-10, ERVK-11, ERVK-18, ERVK-19, ERVK-21, ERVK-24, ERVK-25, ERVK-5, ERVK-6, ERVK-7, ERVK-8
- ERVK-9, ESCO1, ESCO2, ESR1, ESR2, ESRRA, ESRRB, ESRRG, EWSR1, FA2H, FAAP20, FAM170A, FAN1, FANCL, FBLIM1, FBXL19, FBXO11, FBXO30, FBXO40, FBXO43, FBXO5, FEM1B, FEZF1, FEZF2, FGD1, FGD2, FGD3, FGD4, FGD5, FGD6, FHL1, FHL2, FHL3, FHL5, FIZ1, FKRP, FLYWCH1, FNIP1, FNTB, FOLH1, FOLH1B, FOXP1, FOXP2, FOXP3, FOXP4, FUS, FYCO1, G2E3, GALT, GATA1
- GATA2, GATA3, GATA4, GATA5, GATA6, GATAD1, GATAD2A, GATAD2B, GCH1, GCM1, GCM2, GDA, GET3, GFI1, GFI1B, GH1, GIT1, GIT2, GK, GLI1, GLI2, GLI3, GLI4, GLIS1, GLIS2, GLIS3, GLO1, GLRA1, GLRA2, GLRA3, GMEB1, GMEB2, GMIP, GNE, GORASP1, GPATCH8, GPC1, GPR39, GRIN1, GRIN2A, GRIN2B, GTF2B, GTF2E1, GTF2H2, GTF2H2C, GTF2H3, GTF3A, GTSF1, GTSF1L, GZF1
- HAGH, HAGHL, HDAC1, HDAC10, HDAC4, HDAC5, HDAC6, HDAC7, HDAC9, HELZ, HELZ2, HERC2, HERVK, HFM1, HGS, HHIP, HIC1, HIC2, HINFP, HIVEP1, HIVEP2, HIVEP3, HLTF, HNF4A, HNF4G, HR, HRG, HTN3, IDE, IFIH1, IGHMBP2, IHH, IKBKG, IKZF1, IKZF2, IKZF3, IKZF4, IKZF5, ING1, ING2, ING3, ING4, ING5, INO80B, INSM1, INSM2, INTS11, INTS12, IRF2BP1, IRF2BP2
- IRF2BPL, ISL1, ISL2, ITGB1BP2, ITK, ITPR1, ITPR2, JADE1, JADE2, JADE3, JAZF1, JMJD1C, KAT5, KAT6A, KAT6B, KAT7, KAT8, KCMF1, KCNC2, KCNC3, KCNC4, KCND1, KCND2, KCND3, KCNT1, KDM1B, KDM2A, KDM2B, KDM3A, KDM3B, KDM4A, KDM4B, KDM4C, KDM4D, KDM4E, KDM4F, KDM5A, KDM5B, KDM5C, KDM5D, KDM6A, KDM6B, KDM7A, KEL, KIN, KLF1, KLF10, KLF11, KLF12, KLF13
- KLF14, KLF15, KLF16, KLF17, KLF18, KLF2, KLF3, KLF4, KLF5, KLF6, KLF7, KLF8, KLF9, KLK4, KMT2A, KMT2B, KMT2C, KMT2D, KMT2E, KMT5B, KMT5C, KSR1, KSR2, L3MBTL1, L3MBTL2, L3MBTL3, L3MBTL4, LACC1, LACTB2, LALBA, LANCL1, LAP3, LASP1, LDB3, LECT2, LENG9, LHX1, LHX2, LHX3, LHX4, LHX5, LHX6, LHX8, LHX9, LIG3, LIMA1, LIMCH1, LIMD1, LIMD2, LIMK1
- LIMK2, LIMS1, LIMS2, LIMS3, LIMS4, LIN28A, LIN28B, LIN54, LITAF, LITAFD, LMCD1, LMLN, LMO1, LMO2, LMO3, LMO4, LMO7, LMX1A, LMX1B, LNPEP, LNPK, LNX1, LNX2, LONRF1, LONRF2, LONRF3, LPP, LPXN, LRSAM1, LTA4H, LTN1, LVRN, LYAR, MAEA, MAN2A1, MAN2A2, MAN2B1, MAN2B2, MAP3K1, MAPDA, MARCHF1, MARCHF10, MARCHF11, MARCHF2, MARCHF3, MARCHF4, MARCHF5, MARCHF6, MARCHF7, MARCHF8
- MARCHF9, MATCAP2, MATR3, MAZ, MBD1, MBLAC1, MBLAC2, MBNL1, MBNL2, MBNL3, MBTD1, MBTPS2, MCM10, MCM2, MDM2, MDM4, MECOM, MEFV, MELTF, MEP1A, MEP1B, METAP1, MEX3A, MEX3B, MEX3C, MEX3D, MGMT, MGRN1, MIB1, MIB2, MICAL1, MICAL2, MICAL3, MICALL1, MICALL2, MID1, MID2, MIOS, MIPEP, MIS18A, MKNK2, MKRN1, MKRN2, MKRN3, MKRN4P, MLLT10, MLLT6, MLPH, MME, MMEL1
- MMP1, MMP10, MMP11, MMP12, MMP13, MMP14, MMP15, MMP16, MMP17, MMP19, MMP2, MMP20, MMP21, MMP23B, MMP24, MMP25, MMP26, MMP27, MMP28, MMP3, MMP7, MMP8, MMP9, MNAT1, MOB1A, MOB1B, MOB2, MOB3A, MOB3B, MOB3C, MOB4, MOCS3, MORC1, MORC2, MORC3, MORC4, MPI, MPND, MSL2, MSRB1, MSRB2, MSRB3, MSS51, MT1A, MT1B, MT1E, MT1F, MT1G, MT1H, MT1L
- MT1M, MT1X, MT2A, MT3, MT4, MTA1, MTA2, MTA3, MTF1, MTF2, MTMR3, MTMR4, MTR, MUL1, MYBPC3, MYCBP2, MYLIP, MYNN, MYO9A, MYO9B, MYRIP, MYSM1, MYT1, MYT1L, MZF1, NAALAD2, NAALADL1, NAIP, NANOS1, NANOS2, NANOS3, NAPEPLD, NBR1, NEIL2, NEIL3, NEURL1, NEURL1B, NEURL3, NFX1, NFXL1, NGLY1, NHLRC1, NLN, NMNAT1, NOB1, NOS2, NOS3, NPEPL1, NPEPPS, NPEPPSL1
- NPLOC4, NQO2, NR1D1, NR1D2, NR1H2, NR1H3, NR1H4, NR1I2, NR1I3, NR2C1, NR2C2, NR2E1, NR2E3, NR2F1, NR2F2, NR2F6, NR3C1, NR3C2, NR4A1, NR4A2, NR4A3, NR5A1, NR5A2, NR6A1, NRAP, NRDC, NSD1, NSD2, NSD3, NSMCE1, NSMCE2, NT5E, NUDT12, NUDT3, NUFIP1, NUP153, NUP42, OBI1, OIP5, OMA1, OPTN, OSR1, OSR2, OTUD7A, OTUD7B, OVOL1, OVOL2, OVOL3, P2RX7, PAM
- PAN3, PAPPA, PAPPA2, PARP1, PARP12, PATZ1, PCGF1, PCGF2, PCGF3, PCGF5, PCGF6, PCLO, PDCD2, PDE1A, PDE1B, PDE1C, PDE2A, PDE4A, PDE4B, PDE4C, PDE4D, PDE5A, PDE6B, PDE9A, PDLIM1, PDLIM2, PDLIM3, PDLIM4, PDLIM5, PDLIM7, PDXK, PDZD8, PDZRN3, PDZRN4, PEG10, PEG3, PEX10, PEX12, PEX2, PGGT1B, PGLYRP2, PGR, PHC1, PHC2, PHC3, PHEX, PHF1, PHF10, PHF11, PHF12
- PHF13, PHF14, PHF19, PHF2, PHF20, PHF20L1, PHF21A, PHF21B, PHF23, PHF24, PHF3, PHF5A, PHF6, PHF7, PHF8, PHRF1, PIAS1, PIAS2, PIAS3, PIAS4, PICK1, PIKFYVE, PITRM1, PJA1, PJA2, PLA2G15, PLAG1, PLAGL1, PLAGL2, PLD6, PLEKHF1, PLEKHF2, PLEKHM1, PLEKHM3, PM20D1, PML, PMPCB, PNKD, PNMA3, POGZ, POLA1, POLD1, POLE, POLH, POLK, POLR1A, POLR1B, POLR1H, POLR2A, POLR2B
- POLR2I, POLR2K, POLR2L, POLR3A, POLR3B, POLR3K, PPARA, PPARD, PPARG, PPP1R10, PPP2CA, PPP3CA, PPP3CB, PPP3CC, PRDM1, PRDM10, PRDM12, PRDM13, PRDM14, PRDM15, PRDM16, PRDM2, PRDM4, PRDM5, PRDM6, PRDM8, PRDM9, PRICKLE1, PRICKLE2, PRICKLE3, PRICKLE4, PRIM1, PRIMPOL, PRKCA, PRKCB, PRKCD, PRKCE, PRKCG, PRKCH, PRKCI, PRKCQ, PRKCZ, PRKD1, PRKD2, PRKD3, PRKN, PRLR, PRMT3, PRNP, PRORP
- PRR3, PSMD14, PTS, PUS10, PXN, PYGO1, PYGO2, QPCT, QPCTL, QTRT1, QTRT2, RABGEF1, RABGGTB, RABIF, RACGAP1, RAD18, RAD50, RAD54L, RAF1, RAG1, RAG2, RAI1, RANBP2, RAPSN, RARA, RARB, RARG, RASA2, RASA3, RASA4, RASA4B, RASAL1, RASGRP1, RASGRP2, RASGRP3, RASGRP4, RASSF1, RASSF5, RBAK, RBBP6, RBBP8, RBCK1, RBM10, RBM20, RBM22, RBM26, RBM27, RBM4, RBM4B, RBM5
- RBSN, RBX1, RC3H1, RC3H2, RCHY1, RECQL, RECQL4, RECQL5, REG3G, RELN, REPIN1, RERE, REST, REV3L, RFFL, RFK, RFPL1, RFPL2, RFPL3, RFPL4A, RFPL4AL1, RFPL4B, RFWD3, RGN, RHO, RICTOR, RIGI, RIMS1, RIMS2, RING1, RLF, RLIM, RMND5A, RMND5B, RNASEL, RNF10, RNF103, RNF11, RNF111, RNF112, RNF113A, RNF113B, RNF114, RNF115, RNF121, RNF122, RNF123, RNF125, RNF126, RNF128
- RNF13, RNF130, RNF133, RNF135, RNF138, RNF139, RNF14, RNF141, RNF144A, RNF144B, RNF145, RNF146, RNF148, RNF149, RNF150, RNF151, RNF152, RNF157, RNF166, RNF167, RNF168, RNF169, RNF17, RNF170, RNF175, RNF180, RNF181, RNF182, RNF183, RNF185, RNF186, RNF187, RNF19A, RNF19B, RNF2, RNF20, RNF207, RNF208, RNF212, RNF212B, RNF213, RNF214, RNF215, RNF216, RNF217, RNF220, RNF222, RNF223, RNF224, RNF225
- RNF227, RNF228, RNF24, RNF25, RNF26, RNF31, RNF32, RNF34, RNF38, RNF39, RNF4, RNF40, RNF41, RNF43, RNF44, RNF5, RNF6, RNF7, RNF8, RNFT1, RNFT2, RNPEP, RNPEPL1, ROCK1, ROCK2, RORA, RORB, RORC, RP9, RPA1, RPAIN, RPAP2, RPE, RPEL1, RPH3A, RPH3AL, RPL37, RPL37A, RPL37AP8, RPP21, RPS27, RPS27A, RPS27L, RPS29, RREB1, RSF1, RSPRY1, RTL3, RTL4, RTP1
- RTP2, RTP3, RTP4, RTP5, RUFY1, RUFY2, RUFY4, RUNX1T1, RXRA, RXRB, RXRG, RYBP, S100A12, S100A16, S100A3, S100A5, S100A7, S100A7A, S100A7L2, S100A8, S100A9, S100B, SALL1, SALL2, SALL3, SALL4, SAMHD1, SAP30, SAP30L, SCAF11, SCAPER, SCEL, SCNM1, SCRT1, SCRT2, SEC23A, SEC23B, SEC24A, SEC24B, SEC24C, SEC24D, SETD2, SETDB1, SETDB2, SETMAR, SF1, SF3A2, SF3A3, SH3RF1, SH3RF2
- SH3RF3, SHARPIN, SHH, SHPRH, SIAH1, SIAH2, SIAH3, SIRT1, SIRT2, SIRT3, SIRT4, SIRT5, SIRT6, SIRT7, SIVA1, SLC2A4RG, SLC30A1, SLC30A10, SLC30A2, SLC30A3, SLC30A4, SLC30A5, SLC30A6, SLC30A7, SLC30A8, SLC30A9, SLC39A1, SLC39A10, SLC39A11, SLC39A12, SLC39A13, SLC39A14, SLC39A2, SLC39A3, SLC39A4, SLC39A5, SLC39A6, SLC39A7, SLC39A8, SLC39A9, SLC4A8, SLFN13, SLU7, SLX1B, SLX4, SMAD1, SMAD2, SMAD3, SMAD4, SMAD5
- SMAD6, SMAD7, SMAD9, SMAP1, SMAP2, SMPD1, SMPDL3A, SMPDL3B, SMYD1, SMYD2, SMYD3, SMYD4, SMYD5, SNAI1, SNAI2, SNAI3, SNRNP48, SNRPC, SOBP, SOD1, SOD3, SORD, SP1, SP110, SP140, SP140L, SP2, SP3, SP4, SP5, SP6, SP7, SP8, SP9, SPG7, SPRTN, SQSTM1, SREK1IP1, SRSF7, ST18, STAC, STAC2, STAC3, STAMBP, STAMBPL1, SUPT4H1, SUV39H1, SUV39H2, SUZ12, SYTL4
- SYTL5, SYVN1, TAB2, TAB3, TADA2A, TADA2B, TAF15, TAF1B, TAF3, TANK, TATDN3, TAX1BP1, TBKBP1, TCEA1, TCEA2, TCEA3, TCF19, TCF20, TDRD1, TEC, TES, TET1, TET2, TET3, TEX13A, TEX13C, TEX13D, TGFB1I1, THAP1, THAP10, THAP11, THAP12, THAP2, THAP3, THAP4, THAP5, THAP6, THAP7, THAP8, THAP9, THOP1, THRA, THRB, TIMM10, TIMM10B, TIMM13, TIMM8A, TIMM8B, TIMM9, TIMP1
- TIMP2, TIMP3, TIMP4, TIPARP, TK1, TLL1, TLL2, TMEM129, TMEM163, TNFAIP3, TNFSF10, TNIP2, TNKS, TNKS2, TNP2, TNS1, TNS2, TOE1, TOP3A, TOPORS, TP53, TP63, TP73, TPPP, TRAF2, TRAF3, TRAF4, TRAF5, TRAF6, TRAF7, TRAFD1, TRAIP, TRERF1, TRHDE, TRIM10, TRIM11, TRIM13, TRIM14, TRIM15, TRIM16, TRIM17, TRIM2, TRIM21, TRIM22, TRIM23, TRIM24, TRIM25, TRIM26, TRIM27, TRIM28
- TRIM29, TRIM3, TRIM31, TRIM32, TRIM33, TRIM34, TRIM35, TRIM36, TRIM37, TRIM38, TRIM39, TRIM4, TRIM40, TRIM41, TRIM42, TRIM43, TRIM43B, TRIM44, TRIM45, TRIM46, TRIM47, TRIM48, TRIM49, TRIM49B, TRIM49C, TRIM49D2, TRIM5, TRIM50, TRIM51, TRIM51G, TRIM52, TRIM54, TRIM55, TRIM56, TRIM58, TRIM59, TRIM6, TRIM60, TRIM61, TRIM62, TRIM63, TRIM64, TRIM64B, TRIM64C, TRIM65, TRIM66, TRIM67, TRIM68, TRIM69, TRIM7
- TRIM71, TRIM72, TRIM73, TRIM74, TRIM75, TRIM77, TRIM8, TRIM9, TRIML1, TRIML2, TRIP4, TRIP6, TRIT1, TRMT1, TRMT13, TRMT1L, TRMT44, TRPC1, TRPC5, TRPM6, TRPM7, TRPS1, TSHZ1, TSHZ2, TSHZ3, TTC3, TTF2, TUT1, TUT4, TUT7, TYRP1, U2AF1, U2AF1L4, UBA2, UBA5, UBE3A, UBOX5, UBR1, UBR2, UBR3, UBR4, UBR5, UBR7, UHRF1, UHRF2, UIMC1, UNC13A, UNC13B, UNC13C, UNK
- UNKL, UPF1, USP12, USP13, USP16, USP19, USP2, USP20, USP21, USP22, USP3, USP33, USP39, USP4, USP44, USP45, USP46, USP49, USP5, USP51, USP53, USP9X, USP9Y, UTRN, UTY, UVSSA, VAV1, VAV2, VAV3, VDR, VEZF1, VPS11, VPS18, VPS29, VPS41, VPS8, WBP4, WDFY1, WDFY2, WDFY3, WDR24, WDR59, WIZ, WRN, WRNIP1, WT1, WTIP, XAF1, XIAP, XPA
- XPNPEP2, XRN2, YAF2, YBEY, YJU2, YME1L1, YOD1, YPEL1, YPEL2, YPEL3, YPEL4, YPEL5, YY1, YY2, ZACN, ZAR1, ZAR1L, ZBBX, ZBED1, ZBED2, ZBED3, ZBED4, ZBED5, ZBED6, ZBTB1, ZBTB10, ZBTB11, ZBTB12, ZBTB14, ZBTB16, ZBTB17, ZBTB18, ZBTB2, ZBTB20, ZBTB21, ZBTB22, ZBTB24, ZBTB25, ZBTB26, ZBTB3, ZBTB32, ZBTB33, ZBTB34, ZBTB37, ZBTB38, ZBTB39, ZBTB4, ZBTB40, ZBTB41, ZBTB42
- ZBTB43, ZBTB44, ZBTB45, ZBTB46, ZBTB47, ZBTB48, ZBTB49, ZBTB5, ZBTB6, ZBTB7A, ZBTB7B, ZBTB7C, ZBTB8A, ZBTB8B, ZBTB9, ZC2HC1A, ZC2HC1B, ZC2HC1C, ZC3H10, ZC3H11A, ZC3H11B, ZC3H11C, ZC3H12A, ZC3H12B, ZC3H12C, ZC3H12D, ZC3H13, ZC3H14, ZC3H15, ZC3H18, ZC3H3, ZC3H4, ZC3H6, ZC3H7A, ZC3H7B, ZC3H8, ZC3HAV1, ZC3HC1, ZC4H2, ZCCHC10, ZCCHC12, ZCCHC13, ZCCHC14, ZCCHC17, ZCCHC18, ZCCHC2, ZCCHC24, ZCCHC3, ZCCHC4, ZCCHC7
- ZCCHC8, ZCCHC9, ZCRB1, ZCWPW1, ZCWPW2, ZDBF2, ZDHHC15, ZDHHC20, ZEB1, ZEB2, ZFAND1, ZFAND2A, ZFAND2B, ZFAND3, ZFAND4, ZFAND5, ZFAND6, ZFAT, ZFC3H1, ZFHX2, ZFHX3, ZFHX4, ZFP1, ZFP14, ZFP2, ZFP28, ZFP3, ZFP30, ZFP36, ZFP36L1, ZFP36L2, ZFP37, ZFP41, ZFP42, ZFP57, ZFP62, ZFP64, ZFP69, ZFP69B, ZFP82, ZFP90, ZFP91, ZFP92, ZFPL1, ZFPM1, ZFPM2, ZFTRAF1, ZFX, ZFY, ZFYVE1
- ZFYVE16, ZFYVE19, ZFYVE21, ZFYVE26, ZFYVE27, ZFYVE28, ZFYVE9, ZGLP1, ZGPAT, ZGRF1, ZHX1, ZHX2, ZHX3, ZIC1, ZIC2, ZIC3, ZIC4, ZIC5, ZIK1, ZIM2, ZIM3, ZKSCAN1, ZKSCAN2, ZKSCAN3, ZKSCAN4, ZKSCAN5, ZKSCAN7, ZKSCAN8, ZMAT1, ZMAT2, ZMAT3, ZMAT4, ZMAT5, ZMIZ1, ZMIZ2, ZMPSTE24, ZMYM1, ZMYM2, ZMYM3, ZMYM4, ZMYM5, ZMYM6, ZMYND10, ZMYND11, ZMYND12, ZMYND15, ZMYND19, ZMYND8, ZNF10, ZNF100
- ZNF101, ZNF106, ZNF107, ZNF112, ZNF114, ZNF117, ZNF12, ZNF121, ZNF124, ZNF131, ZNF132, ZNF133, ZNF134, ZNF135, ZNF136, ZNF137P, ZNF138, ZNF14, ZNF140, ZNF141, ZNF142, ZNF143, ZNF146, ZNF148, ZNF154, ZNF155, ZNF157, ZNF16, ZNF160, ZNF165, ZNF169, ZNF17, ZNF174, ZNF175, ZNF177, ZNF18, ZNF180, ZNF181, ZNF182, ZNF184, ZNF185, ZNF189, ZNF19, ZNF195, ZNF197, ZNF2, ZNF20, ZNF200, ZNF202, ZNF205
- ZNF207, ZNF208, ZNF211, ZNF212, ZNF213, ZNF214, ZNF215, ZNF217, ZNF219, ZNF22, ZNF221, ZNF222, ZNF223, ZNF224, ZNF225, ZNF226, ZNF227, ZNF229, ZNF23, ZNF230, ZNF232, ZNF233, ZNF234, ZNF235, ZNF236, ZNF239, ZNF24, ZNF248, ZNF25, ZNF250, ZNF251, ZNF253, ZNF254, ZNF256, ZNF257, ZNF26, ZNF260, ZNF263, ZNF264, ZNF266, ZNF267, ZNF268, ZNF273, ZNF274, ZNF275, ZNF276, ZNF277, ZNF28, ZNF280A, ZNF280B
- ZNF280C, ZNF280D, ZNF281, ZNF282, ZNF283, ZNF284, ZNF285, ZNF286A, ZNF286B, ZNF287, ZNF292, ZNF296, ZNF3, ZNF30, ZNF300, ZNF302, ZNF304, ZNF311, ZNF316, ZNF317, ZNF318, ZNF319, ZNF32, ZNF320, ZNF322, ZNF324, ZNF324B, ZNF326, ZNF329, ZNF330, ZNF331, ZNF333, ZNF334, ZNF335, ZNF337, ZNF33A, ZNF33B, ZNF34, ZNF341, ZNF343, ZNF345, ZNF346, ZNF347, ZNF35, ZNF350, ZNF354A, ZNF354B, ZNF354C, ZNF355P, ZNF358
- ZNF362, ZNF365, ZNF366, ZNF367, ZNF37A, ZNF382, ZNF383, ZNF384, ZNF385A, ZNF385B, ZNF385C, ZNF385D, ZNF391, ZNF394, ZNF395, ZNF396, ZNF397, ZNF398, ZNF404, ZNF407, ZNF408, ZNF41, ZNF410, ZNF414, ZNF415, ZNF416, ZNF417, ZNF418, ZNF419, ZNF420, ZNF423, ZNF425, ZNF426, ZNF428, ZNF429, ZNF43, ZNF430, ZNF431, ZNF432, ZNF433, ZNF436, ZNF438, ZNF439, ZNF44, ZNF440, ZNF441, ZNF442, ZNF443, ZNF444, ZNF445
- ZNF446, ZNF449, ZNF45, ZNF451, ZNF454, ZNF460, ZNF461, ZNF462, ZNF467, ZNF468, ZNF469, ZNF470, ZNF471, ZNF473, ZNF474, ZNF475, ZNF479, ZNF48, ZNF480, ZNF483, ZNF484, ZNF485, ZNF486, ZNF487, ZNF488, ZNF490, ZNF491, ZNF492, ZNF493, ZNF496, ZNF497, ZNF500, ZNF501, ZNF502, ZNF503, ZNF506, ZNF507, ZNF510, ZNF511, ZNF512, ZNF512B, ZNF513, ZNF514, ZNF516, ZNF517, ZNF518A, ZNF518B, ZNF519, ZNF521, ZNF524
- ZNF525, ZNF526, ZNF527, ZNF528, ZNF529, ZNF530, ZNF532, ZNF534, ZNF536, ZNF540, ZNF541, ZNF542P, ZNF543, ZNF544, ZNF546, ZNF547, ZNF548, ZNF549, ZNF550, ZNF551, ZNF552, ZNF554, ZNF555, ZNF556, ZNF557, ZNF558, ZNF559, ZNF560, ZNF561, ZNF562, ZNF563, ZNF564, ZNF565, ZNF566, ZNF567, ZNF568, ZNF569, ZNF57, ZNF570, ZNF571, ZNF572, ZNF573, ZNF574, ZNF575, ZNF576, ZNF577, ZNF578, ZNF579, ZNF580, ZNF581
- ZNF582, ZNF583, ZNF584, ZNF585A, ZNF585B, ZNF586, ZNF587, ZNF587B, ZNF589, ZNF592, ZNF593, ZNF594, ZNF595, ZNF596, ZNF597, ZNF598, ZNF599, ZNF600, ZNF605, ZNF606, ZNF607, ZNF608, ZNF609, ZNF610, ZNF611, ZNF613, ZNF614, ZNF615, ZNF616, ZNF618, ZNF619, ZNF620, ZNF621, ZNF622, ZNF623, ZNF624, ZNF625, ZNF626, ZNF627, ZNF628, ZNF629, ZNF630, ZNF638, ZNF639, ZNF641, ZNF644, ZNF646, ZNF648, ZNF649, ZNF652
- ZNF653, ZNF654, ZNF655, ZNF658, ZNF658B, ZNF66, ZNF660, ZNF662, ZNF664, ZNF665, ZNF667, ZNF668, ZNF669, ZNF670, ZNF671, ZNF672, ZNF674, ZNF675, ZNF676, ZNF677, ZNF678, ZNF679, ZNF680, ZNF681, ZNF682, ZNF683, ZNF684, ZNF687, ZNF688, ZNF689, ZNF69, ZNF691, ZNF692, ZNF695, ZNF696, ZNF697, ZNF699, ZNF7, ZNF70, ZNF700, ZNF701, ZNF702P, ZNF703, ZNF704, ZNF705A, ZNF705B, ZNF705D, ZNF705EP, ZNF705G, ZNF706
- ZNF707, ZNF708, ZNF709, ZNF71, ZNF710, ZNF711, ZNF713, ZNF714, ZNF716, ZNF717, ZNF718, ZNF721, ZNF722, ZNF723, ZNF724, ZNF726, ZNF726P1, ZNF727, ZNF728, ZNF729, ZNF730, ZNF732, ZNF735, ZNF736, ZNF737, ZNF738, ZNF74, ZNF740, ZNF746, ZNF747, ZNF749, ZNF750, ZNF75A, ZNF75CP, ZNF75D, ZNF76, ZNF761, ZNF763, ZNF764, ZNF765, ZNF766, ZNF768, ZNF77, ZNF770, ZNF771, ZNF772, ZNF773, ZNF774, ZNF775, ZNF776
- ZNF777, ZNF778, ZNF780A, ZNF780B, ZNF781, ZNF782, ZNF783, ZNF784, ZNF785, ZNF786, ZNF787, ZNF789, ZNF79, ZNF790, ZNF791, ZNF792, ZNF793, ZNF799, ZNF8, ZNF80, ZNF800, ZNF804A, ZNF804B, ZNF805, ZNF808, ZNF81, ZNF813, ZNF814, ZNF816, ZNF818P, ZNF821, ZNF823, ZNF826P, ZNF827, ZNF829, ZNF83, ZNF830, ZNF831, ZNF833P, ZNF835, ZNF836, ZNF837, ZNF839, ZNF84, ZNF840P, ZNF841, ZNF843, ZNF844, ZNF845, ZNF846
- ZNF85, ZNF850, ZNF852, ZNF853, ZNF860, ZNF861P, ZNF862, ZNF865, ZNF875, ZNF876P, ZNF878, ZNF879, ZNF880, ZNF883, ZNF888, ZNF891, ZNF892, ZNF90, ZNF91, ZNF92, ZNF93, ZNF98, ZNF99, ZNFX1, ZNG1A, ZNG1B, ZNG1C, ZNG1E, ZNG1F, ZNHIT1, ZNHIT2, ZNHIT3, ZNHIT6, ZNRD2, ZNRF1, ZNRF2, ZNRF3, ZNRF4, ZPR1, ZRANB1, ZRANB2, ZRANB3, ZRSR2, ZRSR2P1, ZSCAN1, ZSCAN10, ZSCAN12, ZSCAN16, ZSCAN18, ZSCAN2
- ZSCAN20, ZSCAN21, ZSCAN22, ZSCAN23, ZSCAN25, ZSCAN26, ZSCAN29, ZSCAN30, ZSCAN31, ZSCAN32, ZSCAN4, ZSCAN5A, ZSCAN5B, ZSCAN5C, ZSCAN5DP, ZSCAN9, ZSWIM1, ZSWIM2, ZSWIM3, ZSWIM4, ZSWIM5, ZSWIM6, ZSWIM7, ZSWIM8, ZUP1, ZXDA, ZXDB, ZXDC, ZYX, ZZEF1, ZZZ3